ULP1 (SGD:S000005941)
GO-CAM causal activity model. Organism: Saccharomyces cerevisiae S288C.

Annotated activities:
- ULP1 has cysteine-type peptidase activity [direct assay: PMID 10094048]
- ULP1 has deSUMOylase activity [direct assay, mutant phenotype: PMID 10094048]
- ULP1 acts in protein desumoylation [direct assay, mutant phenotype: PMID 10094048]
- ULP1 acts in G2/M transition of mitotic cell cycle [mutant phenotype: PMID 10094048]
Other statements:
- ULP1 (located in nuclear envelope) [direct assay: PMID 10713161]
- ULP1 (located in nuclear envelope) [direct assay: PMID 20647537]
- ULP1 (located in nucleolus) [direct assay: PMID 20647537]
- ULP1 (part of nuclear pore) [direct assay: PMID 12471376]